RHEA:43760: N-terminal L-seryl-[ribosomal protein bL12] + acetyl-CoA = N-terminal N(alpha)-acetyl-L-seryl-[ribosomal protein bL12] + CoA + H(+)

Left side:
- N-terminal L-seryl-[ribosomal protein bL12]: GENERIC:10681; reactive part N-terminal L-serine residue (CHEBI:64738)
- acetyl-CoA [acetyl-CoA(4−)]: CHEBI:57288; formula C23H34N7O17P3S, charge -4; SMILES CC(=O)SCCNC(=O)CCNC(=O)[C@H](O)C(C)(C)COP(=O)([O-])OP(=O)([O-])OC[C@H]1O[C@@H](n2cnc3c(N)ncnc32)[C@H](O)[C@@H]1OP(=O)([O-])[O-]
Right side:
- N-terminal N(alpha)-acetyl-L-seryl-[ribosomal protein bL12]: GENERIC:10682; reactive part N-terminal N(alpha)-acetyl-L-serine residue (CHEBI:83690)
- CoA [coenzyme A(4−)]: CHEBI:57287; formula C21H32N7O16P3S, charge -4; SMILES CC(C)(COP(=O)([O-])OP(=O)([O-])OC[C@H]1O[C@@H](n2cnc3c(N)ncnc32)[C@H](O)[C@@H]1OP(=O)([O-])[O-])[C@@H](O)C(=O)NCCC(=O)NCCS
- H(+) [hydron]: CHEBI:15378; formula H, charge 1; SMILES [H+]
Reaction SMILES (left to right): *C(=O)[C@@H]([NH3+])CO.CC(=O)SCCNC(=O)CCNC(=O)[C@H](O)C(C)(C)COP(=O)([O-])OP(=O)([O-])OC[C@H]1O[C@@H](N2C=NC3=C2N=CN=C3N)[C@H](O)[C@@H]1OP(=O)([O-])[O-]>>*C(=O)[C@H](CO)NC(C)=O.CC(C)(COP(=O)([O-])OP(=O)([O-])OC[C@H]1O[C@@H](N2C=NC3=C2N=CN=C3N)[C@H](O)[C@@H]1OP(=O)([O-])[O-])[C@@H](O)C(=O)NCCC(=O)NCCS.[H+]
Status: approved, chemically balanced.
Gene Ontology function: GO:1990189 protein N-terminal-serine acetyltransferase activity
Cross-references: EcoCyc RXN0-5231; MetaCyc RXN0-5231
Specific form of: N-terminal L-seryl-[protein] + acetyl-CoA = N-terminal N(alpha)-acetyl-L-seryl-[protein] + CoA + H(+) (RHEA:50504)

Enzymes curated in Swiss-Prot (1 proteins, 1 organisms):
- Escherichia coli (strain K12): rimL, Ribosomal-protein-serine acetyltransferase (P13857)

Literature: PMID:2671655, PMID:15817456, PMID:22649682
